Organism: Mus musculus

Receptors in cell-cell communication lists:
- Flrt1 (Leucine-rich repeat transmembrane protein FLRT1): listed by ConnectomeDB2025; PMID 26633812
- Flrt2 (Leucine-rich repeat transmembrane protein FLRT2): listed by ConnectomeDB2025; PMID 26633812
- Flrt3 (Leucine-rich repeat transmembrane protein FLRT3): listed by ConnectomeDB2025; PMID 26633812

Ligand: Unc5c
Protein name: Netrin receptor UNC5C